Calcipotriene (USP)
KEGG drug D01125
Also called: Calcipotriol (JAN); Dovonex (TN)

## Properties
- Formula: C27H40O3
- Exact mass: 412.2977
- Mol weight: 412.60

## Efficacy
- Antipsoriatic, Vitamin D receptor agonist

## Diseases
- Plaque psoriasis

## Targets
- NR1I1 (VDR)

## Pathways of the targets
- Endocrine and other factor-regulated calcium reabsorption (hsa04961)
- Mineral absorption (hsa04978)

## Interactions
- Drug interaction

## Class
- Gastrointestinal agent
- DG01607  Vitamin D derivatives
- DG01606  Activated vitamin D3

## Classification
- Anatomical Therapeutic Chemical (ATC) classification > D DERMATOLOGICALS > D05 ANTIPSORIATICS > D05A ANTIPSORIATICS FOR TOPICAL USE > D05AX Other antipsoriatics for topical use > D05AX02 Calcipotriol
- USP drug classification > Dermatological Agents > Dermatological Agents, Other > Psoriasis Agents > Calcipotriene
- Therapeutic category of drugs in Japan > 2  Agents affecting individual organs > 26  Epidermides > 269  Miscellaneous > 2691  Vitamins for external use
- Drug groups > Gastrointestinal agent > DG01607  Vitamin D derivatives > DG01606  Activated vitamin D3 > DG00394  Calcipotriol
- Target-based classification of drugs > Nuclear receptors > Thyroid hormone like receptors > Vitamin D3 like receptor > NR1I1 (VDR)
- New drug approvals in Japan [br08318.html] > Drugs with new active ingredients

## Comment
- Vitamin D analogue
- synthetic derivative of Calcitriol
- Therapeutic category: 2691
- ATC code: D05AX02
- Chemical structure group: DG00394
- Product (DG00394): D01125<JP/US> D10198<US>
- Product (mixture): D10534<JP/US>

## Cross-references
- CAS: 112965-21-6
- PubChem: 7848188
- PDB-CCD: MC9[PDBj]
- LigandBox: D01125
- NIKKAJI: J367.434G
